Atrazine (part 1 of 2)
Mus musculus, Comparative Toxicogenomics Database, MeSH D001280

Atrazine results in increased expression of mRNA:
- Arnt, Cyp2b10, Cyp2c29, Cyp2f2, Cyp3a13, Cyp4a14, Cyp4a31, Cyp4v3, Gclc, Gclm, Gpx2, Gpx5, Gpx6, Gpx7, Il1b, Il6, Nr1i2, Nr1i3, Pparg, Prdx1, Prdx2, Ptgs2, Sod1, Sod2, Sod3, Tnf, Traf6 (PMID 36216167)
- Acsm2, Arfgef1, Ccl28, Cox18, Dhrs1, G3bp2, Gbf1, Hdac5, Kif18b, Klk1b22, Mrpl27, mt-Nd6, Nmt1, Psap, Psma1, Rrn3, Sar1a, Smim7, Speer4b, Speer4c1, Speer4cos, Speer4e1, Speer8-ps1, Trim45, Xpo7 (PMID 26518232)
- Atg13, Atg14, Atg16l2, Atg2b, Atg4b, Atg7, Atg9a, Atg9b, Becn1, Mapk1, Nfe2l2, Nqo1, Prkaa2, Prkab1, Prkag2, Sqstm1 (PMID 30360616)
- Aurkc, Cdk1, Chd1l, Kdm5b, Lrwd1, Mis18a, Morf4l2, Mus81, Nbn, Rfx8, Rif1, Ssrp1 (PMID 27655631)
- Aqp11, Aqp2, Aqp4, Aqp6, Aqp7, Atp2a2, Atp2a3, Atp2b1, Atp2c1 (PMID 33960999)
- Cyp1a1, Cyp1a2, Cyp1b1, Cyp2a4, Cyp2b9, Cyp2e1, Cyp2j5, Cyp3a57, Cyp7b1 (PMID 26775023)
- Casp1, Cdkn1a, Gsdmd, Il18, Nlrp3, Pycard, Trp53 (PMID 38301994)
- Atg5, Casp3, Mtor, Trp53 (PMID 33485040)
- Jun, Orm1, Orm2, Prl2c3 (PMID 19000923)
- Cybb, Ncf1, Nos2 (PMID 26256823)
- Hsd17b3, Hsd3b6, Star (PMID 23591565)
- Atp1a1, Atp1b4 (PMID 26476475)
- Chek2, Cyp7a1 (PMID 22515965)
- Gpx1, Hmox1 (PMID 27957240)
- Ldlr, Slc27a5 (PMID 33324343)
- Atf3 (PMID 33463082)
- Atp1b3 (PMID 27112537)
- Cyp17a1 (PMID 36831314)
- Cyp19a1 (PMID 20723554)

Atrazine results in decreased expression of mRNA:
- Bmp4, Bmp7, Boc, Csnk1a1, Frmd6, Gli3, Hhip, Hsd17b4, Lats2, Lrp2, Mapk1, Nf2, Npc1, Numb, Stk36, Trp53, Wnt2b, Wt1 (PMID 33463082)
- Aars2, Cit, Crtam, Ctc1, Cwc22, Cyp21a1, Ifi27, Ifi27l2a, Lgals3bp, Npb, Nsd3, Phyhip, Ankrd69, Specc1, Spin2d, Xkr7 (PMID 27655631)
- Dnaaf19, Cpsf7, Eftud2, Eif5, Entpd4, Fryl, Huwe1, Kif18b, Ldlr, Lilrb4a, Mid1, Ncoa2, Pkd1, Psph, Tbx18, Tmem165 (PMID 26518232)
- Atg10, Atg16l1, Atg3, Atg4a, Atg4c, Atg5, Keap1, Prkab2 (PMID 30360616)
- Atp1a3, Atp2a3, Atp2b1, Atp2b2, Atp2b3, Atp2c1, Atp2c2 (PMID 26476475)
- CYP2B1, Cyp2f2, Cyp3a11, Cyp4a14, Cyp4a31, Cyp8b1 (PMID 26775023)
- Aqp1, Aqp3, Atp1a1, Atp1b2, Atp1b4 (PMID 33960999)
- Cyp11a1, Cyp17a1, Hsd17b13 (PMID 23376530)
- Atp1a2, Atp1b1 (PMID 27112537)
- Cdk2, Cdk4 (PMID 38301994)
- Gpx8, Txn2 (PMID 36216167)
- Hsd3b1, Srd5a1 (PMID 23591565)
- Scarb1, Star (PMID 24632104)
- Bcl2 (PMID 33485040)
- Ddx4 (PMID 36831314)

Atrazine results in increased expression of protein:
- Atf4, Bbc3, Ddit3, E2f1, Fas, Fasl, Map1lc3b, Sqstm1 (PMID 25259610)
- Casp1, Cdkn1a, Gsdmd, Il18, Nlrp3, Pycard, Trp53 (PMID 38301994)
- Ahr, Il6, Nr1i2, Ppara, Traf6 (PMID 36216167)
- Ccnd1, Ccne2, Esr1, Skp2 (PMID 33766575)
- Cybb, Il1b, Ncf1, Tnf (PMID 26256823)
- Atg5, Casp3 (PMID 33485040)
- Atr, Dmc1 (PMID 26518232)
- Apex1 (PMID 27957240)
- Aqp2 (PMID 33960999)
- Bcl2l1 (PMID 22515965)
- Cyb5a (PMID 26775023)
- Nfe2l2 (PMID 30360616)

Atrazine affects the expression of mRNA:
- Atp1a1, Atp1a3, Atp2a1, Atp2a2, Atp2b1, Atp2c2 (PMID 27112537)
- Cat, Cyp2a4, Gpx3, Gpx4, Tlr4, Txn1 (PMID 36216167)
- Atp1a4, Atp1b2, Atp1b3, Atp2b4 (PMID 26476475)
- Sstr2, Sstr3 (PMID 16221967)
- Insl3 (PMID 33463082)
- Nfe2l2 (PMID 34624533)
- Ppara (PMID 33324343)
- Star (PMID 36831314)

Atrazine results in decreased expression of protein:
- Cxcl15, Ifng, Il5, Tnf (PMID 12504806)
- Bcl2, Becn1 (PMID 33485040)
- Cd69, Il2ra (PMID 25433234)
- Bax (PMID 22515965)
- Cdk2 (PMID 38301994)
- Cyp19a1 (PMID 33766575)
- Il10 (PMID 36216167)
- Keap1 (PMID 34624533)
- Nqo1 (PMID 30360616)

Atrazine results in increased cleavage of protein:
- Atf6, Capn1, Casp3, Casp8, Parp1 (PMID 25259610)

Atrazine results in decreased activity of protein:
- Gpx1, Sod1 (PMID 38301994)
- Cat (PMID 30360616)

Atrazine affects the localization of protein:
- Ar (PMID 33463082)
- Nfe2l2 (PMID 36216167)

Atrazine results in increased secretion of protein:
- Il1b, Tnf (PMID 34624533)

Atrazine affects the expression of protein:
- Nfe2l2 (PMID 34624533)
- Sycp3 (PMID 26518232)

Atrazine affects the metabolism of protein:
- Avp (PMID 33485040)

Atrazine affects the expression of protein modified form:
- H2ax (PMID 26518232)

Atrazine results in increased activity of protein:
- Nr5a1 (PMID 18461179)

Atrazine results in increased phosphorylation of protein:
- Prkaa2 (PMID 30360616)

Atrazine results in increased expression of mRNA alternative form:
- Sqstm1 (PMID 30360616)

Atrazine affects the splicing of:
- Xbp1 (PMID 25259610)

Interactions in context:
- [lard co-treated with Cholesterol co-treated with Sucrose co-treated with Atrazine] results in increased expression of ACACA mRNA (PMID 24440342)
- Atrazine promotes the reaction [[lard co-treated with Cholesterol co-treated with Sucrose] results in increased expression of ACADM mRNA] (PMID 24440342)
- [lard co-treated with Cholesterol co-treated with Sucrose co-treated with Atrazine] results in increased expression of ACLY mRNA (PMID 24440342)
- Atrazine promotes the reaction [[lard co-treated with Cholesterol co-treated with Sucrose] results in increased expression of ACOX1 mRNA] (PMID 24440342)
- [Lycopene co-treated with Atrazine] results in increased expression of AHR mRNA (PMID 36216167)
- Lycopene inhibits the reaction [Atrazine results in increased expression of AHR protein] (PMID 36216167)
- Lycopene inhibits the reaction [Atrazine results in decreased expression of AQP1 mRNA] (PMID 33960999)
- Lycopene inhibits the reaction [Atrazine results in increased expression of AQP11 mRNA] (PMID 33960999)
- Lycopene inhibits the reaction [Atrazine results in increased expression of AQP2 mRNA] (PMID 33960999)
- Lycopene inhibits the reaction [Atrazine results in increased expression of AQP2 protein] (PMID 33960999)
- Lycopene inhibits the reaction [Atrazine results in increased expression of AQP4 mRNA] (PMID 33960999)
- Lycopene inhibits the reaction [Atrazine results in increased expression of AQP6 mRNA] (PMID 33960999)
- Lycopene inhibits the reaction [Atrazine results in increased expression of AQP7 mRNA] (PMID 33960999)
- Lycopene inhibits the reaction [Atrazine results in increased expression of ARNT mRNA] (PMID 36216167)
- Melatonin inhibits the reaction [Atrazine results in increased expression of ATF4 protein] (PMID 25259610)
- Melatonin inhibits the reaction [Atrazine results in increased cleavage of ATF6 protein] (PMID 25259610)
- Lycopene inhibits the reaction [Atrazine results in decreased expression of ATG10 mRNA] (PMID 30360616)
- Lycopene inhibits the reaction [Atrazine results in increased expression of ATG13 mRNA] (PMID 30360616)
- Lycopene inhibits the reaction [Atrazine results in increased expression of ATG14 mRNA] (PMID 30360616)
- Lycopene inhibits the reaction [Atrazine results in decreased expression of ATG16L1 mRNA] (PMID 30360616)
- Lycopene inhibits the reaction [Atrazine results in increased expression of ATG16L2 mRNA] (PMID 30360616)
- Lycopene inhibits the reaction [Atrazine results in increased expression of ATG2B mRNA] (PMID 30360616)
- Lycopene inhibits the reaction [Atrazine results in decreased expression of ATG3 mRNA] (PMID 30360616)
- Lycopene inhibits the reaction [Atrazine results in decreased expression of ATG4A mRNA] (PMID 30360616)
- Lycopene inhibits the reaction [Atrazine results in increased expression of ATG4B mRNA] (PMID 30360616)
- Lycopene inhibits the reaction [Atrazine results in decreased expression of ATG4C mRNA] (PMID 30360616)
- Lycopene inhibits the reaction [Atrazine results in decreased expression of ATG5 mRNA] (PMID 30360616)
- Lycopene inhibits the reaction [Atrazine results in increased expression of ATG7 mRNA] (PMID 30360616)
- Lycopene inhibits the reaction [Atrazine results in increased expression of ATG9A mRNA] (PMID 30360616)
- Lycopene inhibits the reaction [Atrazine results in increased expression of ATG9B mRNA] (PMID 30360616)
- [Atrazine co-treated with Chlorpyrifos co-treated with Endosulfan] results in increased expression of ATM mRNA (PMID 22515965)
- Lycopene inhibits the reaction [Atrazine affects the expression of ATP1A1 mRNA] (PMID 27112537)
- Lycopene inhibits the reaction [Atrazine results in decreased expression of ATP1A1 mRNA] (PMID 27112537, 33960999)
- Lycopene inhibits the reaction [Atrazine results in increased expression of ATP1A1 mRNA] (PMID 26476475)
- Lycopene inhibits the reaction [Atrazine results in decreased expression of ATP1A2 mRNA] (PMID 27112537, 33960999)
- Lycopene inhibits the reaction [Atrazine results in decreased expression of ATP1A3 mRNA] (PMID 26476475)
- Lycopene inhibits the reaction [Atrazine affects the expression of ATP1A4 mRNA] (PMID 26476475, 27112537)
- Lycopene inhibits the reaction [Atrazine results in decreased expression of ATP1B1 mRNA] (PMID 27112537, 33960999)
- Lycopene inhibits the reaction [Atrazine affects the expression of ATP1B2 mRNA] (PMID 26476475, 27112537)
- Lycopene inhibits the reaction [Atrazine results in decreased expression of ATP1B2 mRNA] (PMID 33960999)
- Lycopene inhibits the reaction [Atrazine affects the expression of ATP1B3 mRNA] (PMID 26476475)
- Lycopene inhibits the reaction [Atrazine results in decreased expression of ATP1B4 mRNA] (PMID 33960999)
- Lycopene inhibits the reaction [Atrazine results in increased expression of ATP1B4 mRNA] (PMID 26476475)
- Lycopene inhibits the reaction [Atrazine affects the expression of ATP2A1 mRNA] (PMID 27112537)
- Lycopene inhibits the reaction [Atrazine affects the expression of ATP2A2 mRNA] (PMID 27112537)
- Lycopene inhibits the reaction [Atrazine results in increased expression of ATP2A2 mRNA] (PMID 33960999)
- Lycopene inhibits the reaction [Atrazine results in decreased expression of ATP2A3 mRNA] (PMID 26476475, 27112537)
- Lycopene inhibits the reaction [Atrazine results in increased expression of ATP2A3 mRNA] (PMID 33960999)
- Lycopene inhibits the reaction [Atrazine affects the expression of ATP2B1 mRNA] (PMID 27112537)
- Lycopene inhibits the reaction [Atrazine results in decreased expression of ATP2B1 mRNA] (PMID 26476475)
- Lycopene inhibits the reaction [Atrazine results in increased expression of ATP2B1 mRNA] (PMID 33960999)
- Lycopene inhibits the reaction [Atrazine results in decreased expression of ATP2B2 mRNA] (PMID 26476475, 27112537)
- Lycopene inhibits the reaction [Atrazine results in decreased expression of ATP2B3 mRNA] (PMID 26476475, 27112537)
- Lycopene inhibits the reaction [Atrazine affects the expression of ATP2B4 mRNA] (PMID 26476475, 27112537)
- Lycopene inhibits the reaction [Atrazine results in decreased expression of ATP2C1 mRNA] (PMID 26476475, 27112537)
- Lycopene inhibits the reaction [Atrazine results in increased expression of ATP2C1 mRNA] (PMID 33960999)
- Lycopene inhibits the reaction [Atrazine affects the expression of ATP2C2 mRNA] (PMID 27112537)
- Lycopene inhibits the reaction [Atrazine results in decreased expression of ATP2C2 mRNA] (PMID 26476475, 33960999)
- [Atrazine affects the metabolism of AVP protein] which results in increased abundance of Deamino Arginine Vasopressin (PMID 33485040)
- [Atrazine co-treated with Chlorpyrifos co-treated with Endosulfan] results in decreased expression of BAX protein (PMID 22515965)
- Melatonin inhibits the reaction [Atrazine results in increased expression of BBC3 protein] (PMID 25259610)
- [Atrazine co-treated with Chlorpyrifos co-treated with Endosulfan] results in increased expression of BCL2L1 protein (PMID 22515965)
- Lycopene inhibits the reaction [Atrazine results in increased expression of BECN1 mRNA] (PMID 30360616)
- Melatonin inhibits the reaction [Atrazine results in increased cleavage of CAPN1 protein] (PMID 25259610)
- [Atrazine co-treated with Chlorpyrifos co-treated with Endosulfan] results in decreased expression of CASP1 mRNA (PMID 22515965)
- Curcumin inhibits the reaction [Atrazine results in increased expression of CASP1 mRNA] (PMID 38301994)
- Curcumin inhibits the reaction [Atrazine results in increased expression of CASP1 protein] (PMID 38301994)
- Melatonin inhibits the reaction [Atrazine results in increased cleavage of CASP3 protein] (PMID 25259610)
- Melatonin inhibits the reaction [Atrazine results in increased cleavage of CASP8 protein] (PMID 25259610)
- Lycopene affects the reaction [Atrazine affects the expression of CAT mRNA] (PMID 36216167)
- Lycopene inhibits the reaction [Atrazine results in decreased activity of CAT protein] (PMID 30360616, 36216167)
- Curcumin inhibits the reaction [Atrazine results in decreased expression of CDK2 mRNA] (PMID 38301994)
- Curcumin inhibits the reaction [Atrazine results in decreased expression of CDK2 protein] (PMID 38301994)
- Curcumin inhibits the reaction [Atrazine results in increased expression of CDKN1A mRNA] (PMID 38301994)
- Curcumin inhibits the reaction [Atrazine results in increased expression of CDKN1A protein] (PMID 38301994)
- [Atrazine co-treated with CGB3 protein] results in increased phosphorylation of MAPK1 protein (PMID 26377646)
- [Atrazine co-treated with CGB3 protein] results in increased phosphorylation of MAPK3 protein (PMID 26377646)
- Atrazine inhibits the reaction [CGB3 protein results in increased secretion of Testosterone] (PMID 26377646)
- Atrazine promotes the reaction [CGB3 protein results in increased phosphorylation of CREB1 protein] (PMID 26377646)
- Atrazine promotes the reaction [[lard co-treated with Cholesterol co-treated with Sucrose] results in increased expression of CPT1A mRNA] (PMID 24440342)
- Lycopene inhibits the reaction [Atrazine results in increased expression of CYB5A protein] (PMID 26775023)
- [Atrazine co-treated with Chlorpyrifos co-treated with Endosulfan] results in increased expression of CYP1A1 mRNA (PMID 22515965)
- Lycopene inhibits the reaction [Atrazine results in increased expression of CYP1A1 mRNA] (PMID 26775023, 36216167)
- [Lycopene co-treated with Atrazine] results in increased expression of CYP1A2 mRNA (PMID 36216167)
- Lycopene inhibits the reaction [Atrazine results in increased expression of CYP1A2 mRNA] (PMID 26775023)
- Lycopene affects the reaction [Atrazine results in increased expression of CYP1B1 mRNA] (PMID 26775023)
- [Lycopene co-treated with Atrazine] results in increased expression of CYP1B1 mRNA (PMID 36216167)
- Lycopene affects the reaction [Atrazine affects the expression of CYP2A4 mRNA] (PMID 36216167)
- Lycopene inhibits the reaction [Atrazine results in increased expression of CYP2A4 mRNA] (PMID 26775023)
- [Atrazine co-treated with Chlorpyrifos co-treated with Endosulfan] results in increased expression of CYP2A5 mRNA (PMID 22515965)
- Lycopene promotes the reaction [Atrazine results in increased expression of CYP2B10 mRNA] (PMID 36216167)
- [Atrazine co-treated with Chlorpyrifos co-treated with Endosulfan] results in increased expression of CYP2B6 protein (PMID 22515965)
- [Atrazine co-treated with Chlorpyrifos co-treated with Endosulfan] results in decreased expression of CYP2B9 mRNA (PMID 22515965)
- Lycopene affects the reaction [Atrazine results in increased expression of CYP2B9 mRNA] (PMID 26775023)
- [Endosulfan co-treated with Atrazine co-treated with Chlorpyrifos] results in increased expression of CYP2C29 mRNA (PMID 22515965)
- Lycopene affects the reaction [Atrazine results in increased expression of CYP2C29 mRNA] (PMID 36216167)
- Lycopene inhibits the reaction [Atrazine results in increased expression of CYP2E1 mRNA] (PMID 26775023, 36216167)
- Lycopene inhibits the reaction [Atrazine results in increased expression of CYP2F2 mRNA] (PMID 36216167)
- Lycopene inhibits the reaction [Atrazine results in increased expression of CYP2J5 mRNA] (PMID 26775023, 36216167)
- [Atrazine co-treated with Chlorpyrifos co-treated with Endosulfan] results in increased expression of CYP3A11 mRNA (PMID 22515965)
- [Atrazine co-treated with Chlorpyrifos co-treated with Endosulfan] results in increased expression of CYP3A11 protein (PMID 22515965)
- Lycopene inhibits the reaction [Atrazine results in increased expression of CYP3A13 mRNA] (PMID 36216167)
- Lycopene inhibits the reaction [Atrazine results in increased expression of CYP3A57 mRNA] (PMID 26775023, 36216167)
- Lycopene inhibits the reaction [Atrazine results in increased expression of CYP4A14 mRNA] (PMID 36216167)
- Lycopene inhibits the reaction [Atrazine results in increased expression of CYP4A31 mRNA] (PMID 36216167)
- Lycopene inhibits the reaction [Atrazine results in increased expression of CYP4V3 mRNA] (PMID 36216167)
- Lycopene inhibits the reaction [Atrazine results in increased expression of CYP7B1 mRNA] (PMID 26775023)
- Melatonin inhibits the reaction [Atrazine results in increased expression of DDIT3 protein] (PMID 25259610)
- Atrazine promotes the reaction [[lard co-treated with Cholesterol co-treated with Sucrose] results in increased expression of DGAT2 mRNA] (PMID 24440342)
- Melatonin inhibits the reaction [Atrazine results in increased expression of E2F1 protein] (PMID 25259610)
- Melatonin inhibits the reaction [Atrazine results in increased expression of FAS protein] (PMID 25259610)
- Melatonin inhibits the reaction [Atrazine results in increased expression of FASL protein] (PMID 25259610)
- [Atrazine co-treated with Chlorpyrifos co-treated with Endosulfan] results in increased expression of GADD45A mRNA (PMID 22515965)
- Lycopene inhibits the reaction [Atrazine results in increased expression of GCLC mRNA] (PMID 36216167)
- Lycopene inhibits the reaction [Atrazine results in increased expression of GCLM mRNA] (PMID 36216167)
- [lard co-treated with Cholesterol co-treated with Sucrose co-treated with Atrazine] results in increased expression of GPAM mRNA (PMID 24440342)
- Curcumin inhibits the reaction [Atrazine results in decreased activity of GPX1 protein] (PMID 38301994)
- Lycopene inhibits the reaction [Atrazine results in increased expression of GPX1 mRNA] (PMID 36216167)
- Lycopene inhibits the reaction [Atrazine results in increased expression of GPX2 mRNA] (PMID 36216167)
- Lycopene affects the reaction [Atrazine affects the expression of GPX3 mRNA] (PMID 36216167)
- Lycopene affects the reaction [Atrazine affects the expression of GPX4 mRNA] (PMID 36216167)
- Lycopene inhibits the reaction [Atrazine results in increased expression of GPX5 mRNA] (PMID 36216167)
- Lycopene inhibits the reaction [Atrazine results in increased expression of GPX7 mRNA] (PMID 36216167)
- Lycopene inhibits the reaction [Atrazine results in decreased expression of GPX8 mRNA] (PMID 36216167)
- Acetylcysteine inhibits the reaction [Atrazine results in increased expression of GSDMD protein] (PMID 38301994)
- Curcumin inhibits the reaction [Atrazine results in increased expression of GSDMD mRNA] (PMID 38301994)
- Curcumin inhibits the reaction [Atrazine results in increased expression of GSDMD protein] (PMID 38301994)
- [Atrazine co-treated with Chlorpyrifos co-treated with Endosulfan] results in increased expression of GSTM1 mRNA (PMID 22515965)
- [Atrazine co-treated with Chlorpyrifos co-treated with Endosulfan] results in increased expression of GSTM3 mRNA (PMID 22515965)
- GSTP1 protein affects the metabolism of [Atrazine co-treated with Glutathione] (PMID 15115887)
- GSTP1 protein results in increased metabolism of Atrazine (PMID 7873571)
- Lycopene inhibits the reaction [Atrazine results in increased expression of HMOX1 mRNA] (PMID 30360616, 36216167)
- Atrazine inhibits the reaction [Lipopolysaccharides results in increased expression of IFNB1 mRNA] (PMID 18177342)
- Atrazine results in decreased expression of and results in decreased secretion of IFNG protein (PMID 25433234)
- Lycopene inhibits the reaction [Atrazine results in decreased expression of IL10 protein] (PMID 36216167)
- Curcumin inhibits the reaction [Atrazine results in increased expression of IL18 mRNA] (PMID 38301994)
- Curcumin inhibits the reaction [Atrazine results in increased expression of IL18 protein] (PMID 38301994)
- Curcumin inhibits the reaction [Atrazine results in increased expression of IL1B mRNA] (PMID 38301994)
- Lycopene inhibits the reaction [Atrazine results in increased expression of IL1B mRNA] (PMID 36216167)
- Lycopene inhibits the reaction [Atrazine results in increased expression of IL6 mRNA] (PMID 36216167)
- Lycopene inhibits the reaction [Atrazine results in increased expression of IL6 protein] (PMID 36216167)
- Lycopene inhibits the reaction [Atrazine results in decreased expression of KEAP1 mRNA] (PMID 30360616, 36216167)
- Lycopene inhibits the reaction [Atrazine results in decreased expression of KEAP1 protein] (PMID 36216167)
- Melatonin inhibits the reaction [Atrazine results in increased expression of MAP1LC3B protein] (PMID 25259610)
- Lycopene inhibits the reaction [Atrazine results in increased expression of MAPK1 mRNA] (PMID 30360616)
- Atrazine promotes the reaction [[lard co-treated with Cholesterol co-treated with Sucrose] results in increased expression of MLXIPL mRNA] (PMID 24440342)
- Lycopene inhibits the reaction [Atrazine affects the localization of NFE2L2 protein] (PMID 36216167)
- Lycopene inhibits the reaction [Atrazine results in increased expression of NFE2L2 mRNA] (PMID 30360616, 36216167)
- Lycopene inhibits the reaction [Atrazine results in increased expression of NFE2L2 protein] (PMID 30360616)
- Acetylcysteine inhibits the reaction [Atrazine results in increased expression of NLRP3 protein] (PMID 38301994)
- Curcumin inhibits the reaction [Atrazine results in increased expression of NLRP3 mRNA] (PMID 38301994)
- Curcumin inhibits the reaction [Atrazine results in increased expression of NLRP3 protein] (PMID 38301994)
- Lycopene inhibits the reaction [Atrazine results in decreased expression of NQO1 protein] (PMID 30360616)
- Lycopene inhibits the reaction [Atrazine results in increased expression of NQO1 mRNA] (PMID 30360616, 36216167)
- Lycopene inhibits the reaction [Atrazine results in increased expression of NR1I2 mRNA] (PMID 36216167)
- Lycopene inhibits the reaction [Atrazine results in increased expression of NR1I2 protein] (PMID 36216167)
- Lycopene inhibits the reaction [Atrazine results in increased expression of NR1I3 mRNA] (PMID 36216167)
- [Lycopene co-treated with Atrazine] results in increased expression of NR3C2 mRNA (PMID 36216167)
- Melatonin inhibits the reaction [Atrazine results in increased cleavage of PARP1 protein] (PMID 25259610)
- [lard co-treated with Cholesterol co-treated with Sucrose co-treated with Atrazine] results in increased expression of PKLR mRNA (PMID 24440342)
- Atrazine promotes the reaction [[lard co-treated with Cholesterol co-treated with Sucrose] results in increased expression of PPARA mRNA] (PMID 24440342)
- Lycopene affects the reaction [Atrazine affects the expression of PPARA mRNA] (PMID 36216167)
- Lycopene inhibits the reaction [Atrazine results in increased expression of PPARA protein] (PMID 36216167)
- Atrazine promotes the reaction [[lard co-treated with Cholesterol co-treated with Sucrose] results in increased expression of PPARG mRNA] (PMID 24440342)
- [Lycopene co-treated with Atrazine] results in increased expression of PPARG mRNA (PMID 36216167)
- Lycopene inhibits the reaction [Atrazine results in increased expression of PRDX1 mRNA] (PMID 36216167)
- Lycopene inhibits the reaction [Atrazine results in increased expression of PRDX2 mRNA] (PMID 36216167)
- Lycopene inhibits the reaction [Atrazine results in increased expression of PRKAA2 mRNA] (PMID 30360616)
- Lycopene inhibits the reaction [Atrazine results in increased phosphorylation of PRKAA2 protein] (PMID 30360616)
- Lycopene inhibits the reaction [Atrazine results in increased expression of PRKAB1 mRNA] (PMID 30360616)
- Lycopene inhibits the reaction [Atrazine results in decreased expression of PRKAB2 mRNA] (PMID 30360616)
- Lycopene affects the reaction [Atrazine results in increased expression of PRKAG2 mRNA] (PMID 30360616)
- Lycopene inhibits the reaction [Atrazine results in increased expression of PTGS2 mRNA] (PMID 36216167)
- Curcumin inhibits the reaction [Atrazine results in increased expression of PYCARD mRNA] (PMID 38301994)
- Curcumin inhibits the reaction [Atrazine results in increased expression of PYCARD protein] (PMID 38301994)
- [lard co-treated with Cholesterol co-treated with Sucrose co-treated with Atrazine] results in increased expression of SCD1 mRNA (PMID 24440342)
- Atrazine promotes the reaction [[lard co-treated with Cholesterol co-treated with Sucrose] results in increased expression of SLC2A2 mRNA] (PMID 24440342)
- Curcumin inhibits the reaction [Atrazine results in decreased activity of SOD1 protein] (PMID 38301994)
- Lycopene inhibits the reaction [Atrazine results in increased expression of SOD1 mRNA] (PMID 36216167)
- Lycopene inhibits the reaction [Atrazine results in increased expression of SOD2 mRNA] (PMID 36216167)
- Lycopene inhibits the reaction [Atrazine results in increased expression of SOD3 mRNA] (PMID 36216167)
- Lycopene inhibits the reaction [Atrazine results in increased expression of SQSTM1 mRNA] (PMID 30360616)
- Lycopene inhibits the reaction [Atrazine results in increased expression of SQSTM1 mRNA alternative form] (PMID 30360616)
- Lycopene inhibits the reaction [Atrazine results in increased expression of SQSTM1 protein] (PMID 30360616)
- Melatonin inhibits the reaction [Atrazine results in increased expression of SQSTM1 protein] (PMID 25259610)
